The Bon Domain-containing Protein (Bon DP) Family (TC 8.A.213)
============================================================

Transporter Classification Database family. Class 8: Accessory Factors Involved in Transport; subclass 8.A: Auxiliary transport proteins.

The Bon Domain-containing Protein (Bon DP) Family This protein plays an important role in maintaining outer membrane integrity (Bryant et al. 2020, Ranava et al. 2021). It supports proper folding and function of BamA under envelope stress conditions (Ranava et al. 2021) and binds specifically to anionic phospholipids via the BON 2 domain (Bryant et al. 2020). This interaction is essential for function and guides the protein to the cell division site. It mediates co-selection of antibiotic and heavy metal resistance in bacteria (Sun et al. 2023). It functions like an efflux pump to confer resistance to various antibiotics, especially for ceftazidime, with a >32-fold increase in minimum inhibitory concentration (MIC). The BON protein could interact with several metal ions, such as copper and silver, which have been associated with the induced co-regulation of antibiotic and heavy metal resistance in bacteria. The BON protein was shown to spontaneously self-assemble into a trimer and generate a central pore-like architecture for antibiotic transport. A WXG motif as a molecular switch is essential for forming the transmembrane oligomeric pores and controls the interaction between the BON protein and the cell membrane. A mechanism termed 'one-in, one-out', was proposed. This study provides new insights into the structure and function of BON protein and a previously unidentified resistance mechanism (Sun et al. 2023). This is elaborated by Sun and Chen 2024 who discussed the role of BON domain-containing proteins in antibiotic resistance.